Energy conservation during acetoclastic methanogenesis (a, b) and CO2-reductive methanogenesis driven by extracellular electrons (c, d) in Methanosarcina barkeri (Type I) and Methanosarcina acetivorans (Type II)
Cell surface differences within the genus Methanosarcina shape interactions with the extracellular environment. Amelia-Elena Rotaru, et al. J Bacteriol. 2025 Aug;207(8). PMC12369344, F2

Schematic representation of energy conservation during acetoclastic methanogenesis (a, b) and CO2-reductive methanogenesis driven by extracellular electrons (c, d) in Methanosarcina barkeri (Type I) and Methanosarcina acetivorans (Type II). Panels (a, b) illustrate acetate uptake and conversion to methane and carbon dioxide, emphasizing the different membrane complexes. HdrABC complexes (shown between panels a and b) are present in both types, occur in multiple paralogs, and may function in electron bifurcation or non-conserving heterodisulfide reduction. Panels (c, d) depict a proposed mechanism for accepting extracellular electrons directly—an alternative pathway for methanogenesis. Reactions (1)–(7) of CO2-reductive methanogenesis include: (1) CO2-activation by methanofuran, (2) formyl transfer to tetrahydromethanopterin (H4MPT), (3) cyclization to methenyl-H4MPT, (4) reduction to methylene-H4MPT, (5) further reduction to methyl-H4MPT, (6) methyl transfer to coenzyme M, and (7) final reduction of methyl-coenzyme M to methane
